L-histidine biosynthesis in Salmonella newport (strain SL254)

Class: Amino-acid biosynthesis

Sub-pathway: L-histidine from 5-phospho-alpha-D-ribose 1-diphosphate
Step 1 of 9: ATP phosphoribosyltransferase, gene hisG (SNSL254_A2250), UniProt B4SX40, EC 2.4.2.17
  1-(5-phospho-beta-D-ribosyl)-ATP + diphosphate = 5-phospho-alpha-D-ribose 1-diphosphate + ATP [RHEA:18473]
  Cofactors: Mg(2+)
  Regulation: Feedback inhibited by histidine.
  Location: Cytoplasm
  Evidence for the pathway: by sequence model
Step 4 of 9: 1-(5-phosphoribosyl)-5-[(5-phosphoribosylamino)methylideneamino] imidazole-4-carboxamide isomerase, gene hisA (SNSL254_A2255), UniProt B4SX45, EC 5.3.1.16
  1-(5-phospho-beta-D-ribosyl)-5-[(5-phospho-beta-D-ribosylamino)methylideneamino]imidazole-4-carboxamide = 5-[(5-phospho-1-deoxy-D-ribulos-1-ylimino)methylamino]-1-(5-phospho-beta-D-ribosyl)imidazole-4-carboxamide [RHEA:15469]
  Location: Cytoplasm
  Evidence for the pathway: by sequence model
Step 5 of 9: Imidazole glycerol phosphate synthase subunit HisF, gene hisF (SNSL254_A2256), UniProt B4SX46, EC 4.3.2.10
  5-[(5-phospho-1-deoxy-D-ribulos-1-ylimino)methylamino]-1-(5-phospho-beta-D-ribosyl)imidazole-4-carboxamide + L-glutamine = D-erythro-1-(imidazol-4-yl)glycerol 3-phosphate + 5-amino-1-(5-phospho-beta-D-ribosyl)imidazole-4-carboxamide + L-glutamate + H(+) [RHEA:24793]
  Location: Cytoplasm
  Evidence for the pathway: by sequence model
Step 7 of 9: Histidinol-phosphate aminotransferase, gene hisC (SNSL254_A2252), UniProt B4SX42, EC 2.6.1.9
  L-histidinol phosphate + 2-oxoglutarate = 3-(imidazol-4-yl)-2-oxopropyl phosphate + L-glutamate [RHEA:23744]
  Cofactors: pyridoxal 5'-phosphate
  Evidence for the pathway: by sequence model
